# Integrin alphaD-beta2 complex
Organism: Mus musculus
Complex Portal accession: CPX-3126
Also called: αDβ2 integrin complex; alpha-D/beta-2 integrin complex
Assembly: Heterodimer

Cell adhesion, bi-directional signaling receptor which functions as a link between the extra-cellular matrix and the cytoskeleton. Receptor for ICAM3 and VCAM1. May play a role in the atherosclerotic process such as clearing lipoproteins from plaques and in phagocytosis of blood-borne pathogens, particulate matter, and senescent erythrocytes from the blood.

Properties: Heterodimer of an alpha and a beta subunit. The alpha subunit is composed of an heavy and a light chain linked by a disulfide bond. The ligand-binding site forms in a region at the intersection of the integrin alpha-chain beta-propeller and the betaI domain, with the alpha chain being central in determining ligand specificity.

Gene Ontology: transmembrane signaling receptor activity (GO:0004888); integrin-mediated signaling pathway (GO:0007229); cell-matrix adhesion (GO:0007160); alphaD-beta2 integrin complex (GO:0034690)

Components:
- Itgb2 (Integrin beta-2, UniProt P11835), 1 copy
- Itgad (Integrin alpha-D, UniProt Q3V0T4), 1 copy

Evidence: biological system reconstruction evidence based on inference from background scientific knowledge used in manual assertion (ECO:0005547)
References: PMID 19693543, PMID 12297042